Olfr967 (MGI:MGI:3030801)
GO-CAM causal activity model. Organism: Mus musculus.

Annotated activities:
- Or8g4 acts causally upstream of or within G protein-coupled receptor signaling pathway [sequence alignment: PMID 14611657]
- Or8g4 acts causally upstream of or within sensory perception of smell [sequence alignment: PMID 14611657]
- Or8g4 has olfactory receptor activity [sequence alignment: PMID 14611657]
Other statements:
- Or8g4 (located in membrane) [sequence alignment: PMID 14611657]